Purine metabolsm in Acetobacter pomorum
Subsystem of Ankrah2021 - Genome scale metabolic model of Drosophila gut microbe Acetobacter pomorum (BioModels MODEL2002040003), a genome-scale metabolic model of Acetobacter pomorum. It holds 1 reaction and 1 gene.

- Adenine + 5-Phospho-alpha-D-ribose 1-diphosphate -> AMP + Diphosphate in the cytoplasm. Adenine phosphoribosyltransferase (EC 2.4.2.7), encoded by ApDm4_2474.